Organism: Salmonella newport (strain SL254)

Sub-pathway: pyruvate and succinate semialdehyde from 4-hydroxyphenylacetate
Step 7 of 7: 4-hydroxy-2-oxo-heptane-1,7-dioate aldolase, gene hpcH (SNSL254_A1201), UniProt B4T2T9, EC 4.1.2.52
  4-hydroxy-2-oxoheptanedioate = succinate semialdehyde + pyruvate [RHEA:25788]
  Cofactors: a divalent metal cation
  Function: Catalyzes the reversible retro-aldol cleavage of 4-hydroxy-2-ketoheptane-1,7-dioate (HKHD) to pyruvate and succinic semialdehyde.
  Evidence for the pathway: by sequence model

Pathway: 4-hydroxyphenylacetate degradation (aromatic compound metabolism) in Salmonella newport (strain SL254).
